Kinetic measurements of one enzymatic reaction
Ensifer adhaerens: 1,5-anhydro-D-fructose reductase (1,5-anhydro-D-mannitol-forming) (EC 1.1.1.292), afr (Q2I8V6). Source: Crystal structure of NADP(H)-dependent 1,5-anhydro-D-fructose reductase from Sinorhizobium morelense at 2.2 A resolution: construction of a NADH-accepting mutant and its application in rare sugar synthesis (PMID 16906761).
  - forward direction; pH 6.5, 30 °C; Km(1,5-Anhydro-D-fructose) 0.0083 ± 4e-05 M, concentration(NADPH) 0.00028 M, kcat/Km(1,5-Anhydro-D-fructose) 2.602e+04 M^-1 s^-1, kcat 216 ± 5 s^-1
  - forward direction; pH 6.5, 30 °C; Km(NADPH) 0.0001 ± 2e-05 M, concentration(1,5-Anhydro-D-fructose) 0.03 to 0.1 M
  - forward direction; recombinant; pH 6.5, 30 °C; Km(1,5-Anhydro-D-fructose) 0.0064 ± 1e-05 M, concentration(NADPH) 0.00028 M, unknown 145 ± 13 s^-1, unknown(1,5-Anhydro-D-fructose) 2.265e+04 M^-1 s^-1
  - forward direction; recombinant; pH 6.5, 30 °C; concentration(1,5-Anhydro-D-fructose) 0.03 to 0.1 M, Km(NADPH) 6e-05 ± 1e-05 M
  - forward direction

Reaction: NADPH + 1,5-Anhydro-D-fructose <-> NADP+ + 1,5-Anhydro-D-mannitol (SABIO-RK)
KEGG Reaction: R08194
Rhea Reaction: 24210 24208 24209 24211